Relations of Homo sapiens ATP12A in Comparative Toxicogenomics Database, through Pathway Commons

ATP12A is affected by 2,3,7,8-tetrachlorodibenzodioxine [PMID 19759094, 23152189]; Arsenic [PMID 32525701]; Lactic Acid [PMID 30851411]; N(alpha)-methyl-L-tryptophan [PMID 31054353]; aflatoxin B1 [PMID 30157460]; benzo[a]pyrene [PMID 27901495]; bis(2-ethylhexyl) phthalate [PMID 31163220]; bisphenol A [PMID 29275510]; cadmium atom [PMID 35301059]; capecitabine [PMID 36183961]; crocidolite asbestos [PMID 25351596]; diazinon [PMID 22964155]; ivermectin [PMID 32959892]; ouabain [PMID 8853415]; sodium dodecyl sulfate [PMID 31734321]; valproic acid [PMID 29154799].